Candidate Homo sapiens genes, from OCR of the figure and alias matching: PIK3CG, PIK3CD, PIK3R4, AKT3, MAPKAP1, PIK3CA, PIK3R6, PIK3R5, AKT2, MLST8, AKT1, PIK3CB, MTOR, PLXNA3, RPTOR, PIK3R3, RICTOR

Caption: The phosphoinositide-3-kinase/protein kinase B/mammalian target of rapamycin (PI3K/AKT/mTOR or PAM) pathway promotes cell growth/proliferation and cell survival, and sustained metabolic activity. Many therapies exist to target the PAM pathway, however feedback loops intrinsic to the pathway make single target/single agent treatments less efficacious. Dual targeting therapies are gaining momentum in investigations. Because PAM activity regulates glycolysis, measuring PAM targeting drug efficacies by interrogating the tumor extracellular pH is possible.
Paper: Recent Advances in Targeting Tumor Energy Metabolism with Tumor Acidosis as a Biomarker of Drug Efficacy. Paul J Akhenblit, et al. J Cancer Sci Ther. 2016;8(1):20-29. PMC4780427, F2
Pathway figure: Phosphoinositide-3-kinase/protein kinase B/mammalian target of rapamycin (PI3K/AKT/mTOR or PAM) pathway promotes cell growth/proliferation and cell survival, and sustained metabolic activity
